1-(9Z,12Z-octadecadienoyl)-2-(9Z,12Z,15Z-octadecatrienoyl)-sn-glycero-3-phosphoserine (cpd25190) in ModelSEED biochemistry

formula C42H71NO10P, charge -1, mass 781.0; SMILES CC/C=C\C/C=C\C/C=C\CCCCCCCC(=O)O[C@H](COC(=O)CCCCCCC/C=C\C/C=C\CCCCC)COP(=O)([O-])OC[C@H]([NH3+])C(=O)[O-]; InChIKey BUZGPRVYXXZJOM-LCWFRSHRSA-M

Synonyms: 1-18:2-2-18:3-phosphatidylserine; 18:2-18:3-PS; phosphatidyl-L-serine (1-18:2-2-18:3)

MetaCyc CPD-8341

Formed in:
- H2O [inside] + ATP [inside] + 1-(9Z,12Z-octadecadienoyl)-2-(9Z,12Z,15Z-octadecatrienoyl)-sn-glycero-3-phosphoserine [inside] => ADP [inside] + Phosphate [inside] + H+ [inside] + 1-(9Z,12Z-octadecadienoyl)-2-(9Z,12Z,15Z-octadecatrienoyl)-sn-glycero-3-phosphoserine [outside] (rxn18278, EC 3.6.3.1)
- L-Serine + 1-(9Z,12Z-octadecadienoyl)-2-(9Z,12Z,15Z-octadecatrienoyl)-sn-glycero-3-phosphoethanolamine <=> Aminoethanol + 1-(9Z,12Z-octadecadienoyl)-2-(9Z,12Z,15Z-octadecatrienoyl)-sn-glycero-3-phosphoserine (rxn37852)